Tnfsf10 (MGI:MGI:107414)
Organism: Mus musculus
Type: Gene Ontology causal activity model

Annotated activities:
- Tnfsf10 acts causally upstream of or within positive regulation of extrinsic apoptotic signaling pathway [direct assay: PMID 15632112]
- Tnfsf10 has tumor necrosis factor receptor superfamily binding; input Tnfrsf22 [physical interaction: PMID 12466268]
- Tnfsf10 has tumor necrosis factor receptor superfamily binding; input Tnfrsf23 [physical interaction: PMID 12466268]